MNXR161203: Phospholipid: diacylglycerol acyltransferase (16:1(9Z)/20:4(5Z,8Z,11Z,14Z)/16:1(9Z))

Reaction: 1,2-Diacyl-sn-glycerol(16:1(9Z)/20:4(5Z,8Z,11Z,14Z)) + Phosphatidylcholine(18:2(9Z,12Z)/16:1(9Z)) = 1-18:2(9Z,12Z)-2-lysophosphatidylcholine + Triacylglycerol (16:1(9Z)/20:4(5Z,8Z,11Z,14Z)/16:1(9Z))
Not balanced or not checked.
Compounds:
- 1,2-Diacyl-sn-glycerol(16:1(9Z)/20:4(5Z,8Z,11Z,14Z)) (MNXM1091528; biggM:12dgr1619Z204n6)
- Phosphatidylcholine(18:2(9Z,12Z)/16:1(9Z)) (MNXM1093780; biggM:pc182n61619Z)
- 1-18:2(9Z,12Z)-2-lysophosphatidylcholine (MNXM1091653; biggM:1agpc182)
- Triacylglycerol (16:1(9Z)/20:4(5Z,8Z,11Z,14Z)/16:1(9Z)) (MNXM1094200; biggM:tag1619Z204n61619Z)

The same reaction in each source database:
- BiGG PLDAGAT_HDE_ARA_HDE_PC_8_c (Phospholipid: diacylglycerol acyltransferase (16:1(9Z)/20:4(5Z,8Z,11Z,14Z)/16:1(9Z))): 1-18:2(9Z,12Z)-2-lysophosphatidylcholine + Triacylglycerol (16:1(9Z)/20:4(5Z,8Z,11Z,14Z)/16:1(9Z)) = Phosphatidylcholine(18:2(9Z,12Z)/16:1(9Z)) + 1,2-Diacyl-sn-glycerol(16:1(9Z)/20:4(5Z,8Z,11Z,14Z))
